# Ultra-long-chain di-unsaturated acyl-[acyl-carrier protein]
KEGG compound C22869
Also called: Ultra-long-chain di-unsaturated acyl-[acp]

## Properties
- Formula: C5H8OSR(R1)

## Reactions
- Ultra-long-chain di-unsaturated acyl-[acyl-carrier protein] + Malonyl-[acyl-carrier protein] <=> Ultra-long-chain di-unsaturated 3-oxo-fatty acyl-[acyl-carrier protein] + CO2 + Acyl-carrier protein (R13270, EC 2.3.1.294)
- Ultra-long-chain di-unsaturated acyl-[acyl-carrier protein] + NAD+ <=> Ultra-long-chain di-unsaturated trans-2-enoyl-[acyl-carrier protein] + NADH + H+ (R13273, EC 1.3.1.118)

## Pathways
- Mycolic acid biosynthesis (map00074)
- Metabolic pathways (map01100)
- Biosynthesis of secondary metabolites (map01110)

## Modules
- Meromycolic acid biosynthesis, initiation and elongation FAS II (KasA and KasB) (M00886)

## Comment
- Generic compound in reaction hierarchy
- S-R = acyl-carrier protein
- R1 = di-unsaturated ultra-long-chain

## Cross-references
- PubChem: 497620221
